MNXR122281: RXN-8356.c

Reaction: 7-O-beta-D-glucosyl-7-hydroxyflavone (MNXM10430) + malonyl-CoA (MNXM1106093) = 7-hydroxyflavone 7-O-(6-malonyl-beta-D-glucoside) (MNXM15041) + CoA (MNXM727276)
Mass and charge balanced.
EC numbers: 2.3.1

The same reaction in each source database:
- MetaCyc RXN-8356: 7-O-beta-D-glucosyl-7-hydroxyflavone + malonyl-CoA => 7-hydroxyflavone 7-O-(6-malonyl-beta-D-glucoside) + coenzyme A
- ModelSEED rxn24851 (RXN-8356.c): Malonyl-CoA + 7-O-beta-D-glucosyl-7-hydroxyflavone = CoA + 7-hydroxyflavone 7-O-(6-malonyl-beta-D-glucoside)
